trans-cyclopropane-keto-meroacid-1-ACP (cpd16986) in ModelSEED biochemistry

formula C71H135N2O9PRS, charge -1, mass 1223.0

Formed in:
- S-Adenosyl-L-methionine + 19-keto-cis-39-C59oyl-ACP <=> S-Adenosyl-homocysteine + H+ + trans-cyclopropane-keto-meroacid-1-ACP (rxn13445)
Consumed in:
- AMP + 2 H+ + trans-cyclopropane-keto-meroacid-1-ACP <=> ACP + trans-cyclopropane-keto-meroacid-1-AMP (rxn13469)